ZNF737 (Homo sapiens): relations recorded in Comparative Toxicogenomics Database

ZNF737 is affected by 4,4'-sulfonyldiphenol [PMID 31601247]; Nicotine [PMID 16949557]; arsenite(3-) [PMID 23974009]; benzo[a]pyrene [PMID 27901495]; benzo[e]pyrene [PMID 30157460]; bisphenol A [PMID 31715268]; copper(II) sulfate [PMID 19549813]; doxorubicin [PMID 29803840]; methapyrilene [PMID 30157460]; ozone [PMID 35430440]; potassium chromate [PMID 22714537].